Organism: Mus musculus

Ligands in cell-cell communication lists:
- Progesterone (made or released through Hsd3b1): listed by CellChatDB v2; Progesterone signalling; non-protein signaling

Receptor: Catsper1+Catsperb